bindschadler1 (SBML model, repository ICB-DCM/solverstudy)

Compartments: compartment (size 1) GO:0005829

Species
- Calcium ion Cell1: symbol c1; initial 0.3; CHEBI:29108; KEGG C00076
- Calcium ion Cell2: symbol c2; initial 0.1; CHEBI:29108; KEGG C00076
- Receptor fraction Cell1: symbol h1; initial 0.8; InterPro IPR000493
- Receptor fraction Cell2: symbol h2; initial 0.1; InterPro IPR000493

Reactions
1. Inactivated to Shut state transition Cell1: (nothing) => Receptor fraction Cell1
   rate = compartment * Phi3_c1 * (1 - h1)
   GO:0031586
2. Inactivated to Shut state transition Cell2: (nothing) => Receptor fraction Cell2
   rate = compartment * Phi3_c2 * (1 - h2)
   GO:0031586
3. IP3R independent Ca release Cell1: (nothing) => Calcium ion Cell1
   rate = compartment * Jleak
   with Jleak = 0.2
   GO:0007204, GO:0051209
4. IP3R independent Ca release Cell2: (nothing) => Calcium ion Cell2
   rate = compartment * Jleak
   with Jleak = 0.2
   GO:0007204, GO:0051209
5. ATPase pump mediated Ca efflux Cell1: Calcium ion Cell1 => (nothing)
   rate = compartment * Vp * c1^2 / (Kp^2 + c1^2)
   with Vp = 1.2, Kp = 0.18
   GO:0005388
6. ATPase pump mediated Ca efflux Cell2: Calcium ion Cell2 => (nothing)
   rate = compartment * Vp * c2^2 / (Kp^2 + c2^2)
   with Vp = 1.2, Kp = 0.18
   GO:0005388
7. IP3R mediated Ca release Cell1: (nothing) => Calcium ion Cell1
   modifier: Receptor fraction Cell1 (raises the rate)
   rate = compartment * kf * (p * h1 * Phi1_c1 / (Phi1_c1 * p + Phi_minus1_c1))^4
   with kf = 28, p = 0.2778
   GO:0005220, GO:0007204
8. IP3R mediated Ca release Cell2: (nothing) => Calcium ion Cell2
   modifier: Receptor fraction Cell2 (raises the rate)
   rate = compartment * kf * (p * h2 * Phi1_c2 / (Phi1_c2 * p + Phi_minus1_c2))^4
   with kf = 28, p = 0.2778
   GO:0005220, GO:0007204
9. Open to Inactivated state transition Cell1: Receptor fraction Cell1 => (nothing)
   rate = compartment * Phi1_c1 * Phi2_c1 * h1 * p / (Phi1_c1 * p + Phi_minus1_c1)
   with p = 0.2778
   GO:0031586
10. Open to Inactivated state transition Cell2: Receptor fraction Cell2 => (nothing)
   rate = compartment * Phi1_c2 * Phi2_c2 * h2 * p / (Phi1_c2 * p + Phi_minus1_c2)
   with p = 0.2778
   GO:0031586
11. Diffusion of Ca between cells: Calcium ion Cell2 => Calcium ion Cell1
   rate = compartment * D * (c2 - c1)
   with D = 0.01
   GO:0015085

Rules and equations
- Phi3_c2 = k3 / (R5 + c2)
- Phi2_c2 = (k2 + r4 * c2) / (R3 + c2)
- Phi_minus1_c2 = k1 / (R3 + c2)
- Phi1_c2 = r2 * c2 / (R1 + c2)
- Phi3_c1 = k3 / (R5 + c1)
- Phi2_c1 = (k2 + r4 * c1) / (R3 + c1)
- Phi_minus1_c1 = k1 / (R3 + c1)
- Phi1_c1 = r2 * c1 / (R1 + c1)

Parameters
R1 = 6; R3 = 50; R5 = 1.6; k1 = 44; k2 = 26.5; k3 = 1.6; r2 = 100; r4 = 20